# CHK1

Organism: Saccharomyces cerevisiae
Source: iPTMnet
Note: the organism is that of the substrates

Substrates (phosphorylation sites) (1):
- PDS1 (securin): S121 (PhosphoGRID); S132 (PhosphoGRID); S139 (PhosphoGRID); S158 (PhosphoGRID); S170 (PhosphoGRID); S212 (PhosphoGRID); S213 (PhosphoGRID); S37 (PhosphoGRID); T289 (PhosphoGRID); PMID 11390356, 21177495, 17287358, 18407956, 19779198
